Organism: Homo sapiens
Modification: cleavage

Substrates and sites (the sources may list a subunit or partner of the modifying enzyme):
CCL7: Gly27 [HPRD; PMID 10947989, 12149192]
COL2A1: Gly906 [SIGNOR; PMID 8609233]
F12: Gly376 [SIGNOR; PMID 10930399]
FGA: Ala20 [SIGNOR; PMID 10930399]; Leu442 [SIGNOR; PMID 10930399]
FGB: Arg124 [SIGNOR; PMID 10930399]
FGG: Tyr27 [SIGNOR; PMID 10930399]

Enzyme: MMP13
Protein name: Collagenase 3